Organism: Homo sapiens
Source: DisGeNet, disease

Members (5):
ABAT, ATXN7, CHRNB2, PMP22, TTPA

Category: Reflex, Biceps, Absent